MNXR110669: R06945

Reaction: NADH + H(+) + O2 + cyclohexane = cyclohexanol + NAD(+) + H2O
Mass and charge balanced.
Compounds:
- NADH (MNXM10; chebi:57945), C21H27N7O14P2, charge -2, SMILES NC(=O)C1=CN([C@@H]2O[C@H](COP(=O)([O-])OP(=O)([O-])OC[C@H]3O[C@@H](N4C=NC5=C4N=CN=C5N)[C@H](O)[C@@H]3O)[C@@H](O)[C@H]2O)C=CC1
- H(+) (MNXM1; mnx:PROTON), H, charge 1, SMILES [H+]
- O2 (MNXM735438; chebi:15379), O2, charge 0, SMILES O=O
- cyclohexane (MNXM8474; chebi:29005), C6H12, charge 0, SMILES C1CCCCC1
- cyclohexanol (MNXM3002; chebi:18099), C6H12O, charge 0, SMILES OC1CCCCC1
- NAD(+) (MNXM8; chebi:57540), C21H26N7O14P2, charge -1, SMILES NC(=O)C1=CC=C[N+]([C@@H]2O[C@H](COP(=O)([O-])OP(=O)([O-])OC[C@H]3O[C@@H](N4C=NC5=C4N=CN=C5N)[C@H](O)[C@@H]3O)[C@@H](O)[C@H]2O)=C1
- H2O (WATER; mnx:WATER), H2O, charge 0, SMILES [H]O[H]
EC numbers: 1.14.13.-; 1.14.15.-; 1.14.15.3 (alkane 1-monooxygenase)

The same reaction in each source database:
- KEGG R06945: Cyclohexane + Oxygen + NADH + H+ <=> Cyclohexanol + NAD+ + H2O
- ModelSEED rxn04754 (R06945): NADH + O2 + H+ + Cyclohexane = H2O + NAD + Hexalin
